UDP-α-D-galactose biosynthesis

Organisms with evidence: Bacillus subtilis, Escherichia coli, Homo sapiens, Mycobacterium tuberculosis, Arabidopsis thaliana
Source: PlantCyc 17.0

Reactions in order:
1. UDP-α-D-glucose <=> UDP-α-D-galactose (EC 5.1.3.2; UDPGLUCEPIM-RXN)
   enzyme: UDP-glucose 4-epimerase [Arabidopsis thaliana], gene not recorded; evidence: PMID 16644739. Note: The enzyme was shown to form a homo- or heterodimer with itself or the other UGE proteins (UGE1,2,4,5). The enzyme was recombinantly expressed in E. coli; the purified recombinant enzyme was confirmed to have UDP-glucose 4-epimerase activity.
   enzyme: UDP-glucose 4-epimerase [Arabidopsis thaliana], encoded by AT1G12780; evidence: PMID 16644739, 8615692. Note: UDP-glucose 4-epimerase catalyses the interconversion of the sugar nucleotides UDP-glucose and UDP-galactose via a UDP-4-keto-hexose intermediate. The Arabidopsis thaliana UGE gene was shown to complement a Saccharomyces cerevisiae Δgal10 mutant impaired in their growth on galactose. The activity of the enzyme was shown to be dependent on NAD+ as a noncovalently bound cofactor. In its reduced NADH form, the cofactor was shown to inhibit that activity of the enzyme. The recombinant enzyme was shown to be only moderately sensitive to high concentration of salts (addition of 400 mM NaCl caused an inhibition of activity of 31% ). The enzyme was later shown to form a homo- or heterodimer with itself or the other UGE proteins (UGE2-5). The enzyme was recombinantly expressed in E. coli; the purified recombinant enzyme was confirmed to have UDP-glucose 4-epimerase activity.
   enzyme: UDP-galactose 4-epimerase [Vicia faba], gene not recorded; inhibited by NADH (competitive). Note: UDP-glucose 4-epimerase catalyses the interconversion of the sugar nucleotides UDP-glucose and UDP-galactose via a UDP-4-keto-hexose intermediate. The enzyme was purified 800-fold from a crude extract of Vicia faba to a final specific activity of 660 units/mg protein. The activity of the enzyme was shown to be dependent on NAD+ as a noncovalently bound cofactor. In its reduced NADH form, the cofactor was shown to inhibit that activity of the enzyme.
   enzyme: UDP-glucose 4-epimerase [Arabidopsis thaliana], gene not recorded; evidence: PMID 16644739. Note: The enzyme was shown to form a homo- or heterodimer with itself or the other UGE proteins (UGE1-3,5). The enzyme was recombinantly expressed in E. coli; the purified recombinant enzyme was confirmed to have UDP-glucose 4-epimerase activity.
   enzyme: UDP-glucose 4-epimerase [Arabidopsis thaliana], gene not recorded; evidence: PMID 16644739. Note: The enzyme was shown to form a homo- or heterodimer with itself or the other UGE proteins (UGE1-4). The enzyme was recombinantly expressed in E. coli; the purified recombinant enzyme was confirmed to have UDP-glucose 4-epimerase activity.
   enzyme: UDP-glucose 4-epimerase [Arabidopsis thaliana], gene not recorded; evidence: PMID 16644739. Note: The enzyme was shown to form a homo- or heterodimer with itself or the other UGE proteins (UGE1,3-5). The enzyme was recombinantly expressed in E. coli; the purified recombinant enzyme was confirmed to have UDP-glucose 4-epimerase activity.
   enzyme: UDP-D-glucose/UDP-D-galactose 4-epimerase [Arabidopsis thaliana], encoded by AT1G12780; evidence: PMID 16644739, 8615692. Note: UDP-glucose 4-epimerase catalyses the interconversion of the sugar nucleotides UDP-glucose and UDP-galactose via a UDP-4-keto-hexose intermediate. The Arabidopsis thaliana UGE gene was shown to complement a Saccharomyces cerevisiae Δgal10 mutant impaired in their growth on galactose. The activity of the enzyme was shown to be dependent on NAD+ as a noncovalently bound cofactor. In its reduced NADH form, the cofactor was shown to inhibit that activity of the enzyme. The recombinant enzyme was shown to be only moderately sensitive to high concentration of salts (addition of 400 mM NaCl caused an inhibition of activity of 31% ). The protein was recently expressed in and purified from Escherichia coli where its kinetic propeties were determined. In this study, UGEs were shown to be most active at neutral to alkaline pH and increasingly inhibited at weakly acidic pH. The protein was also shown to form a dimeric complex either with itself (homodimeric) or with other UGEs (heterodimeric).

Genes (1): AT1G12780

Identifier: PWY-7344
Pathway class: UDP-sugar Biosynthesis
Linked pathways: UDP-α-D-glucose -> UDP-α-D-glucose biosynthesis
Expected taxonomic range: Eukaryota; Bacteria; Archaea
References: PMID 8615692, 9692181

Summary:
UDP-α-D-galactose is the activated form of D-galactopyranose. While it is often produced as an intermediate of galactose catabolism (see D-galactose degradation I (Leloir pathway)), this nucleotide sugar is also involved in the production of many types of polysaccharides, glycans, and glycoconjugates in both prokaryotes and eukaryotes. In prokaryotes, UDP-α-D-galactose is a common precursor for O-antigens and S-layer polysaccharides (see superpathway of UDP-glucose-derived O-antigen building blocks biosynthesis), protein glycosylation (see for example protein O-glycosylation (bacterial)) and cell wall polymers (see mycolyl-arabinogalactan-peptidoglycan complex biosynthesis). A few examples for eukaryotic polysaccharides whose biosynthesis requires UDP-α-D-galactose include xyloglucans (xyloglucan biosynthesis), glycolipids (galactolipid biosynthesis I), glycosaminoglycans (glycosaminoglycan-protein linkage region biosynthesis), glycoalkaloids (α-solanine/α-chaconine biosynthesis), fagopyritols (A series fagopyritols biosynthesis) and saponins (soybean saponin I biosynthesis).
